RBPMS (RNA binding protein with multiple splicing)
Signalling relations curated in SPIKE. Organism: Homo sapiens.

- Interacts with: STRBP (IP) [PMID 16189514, 16713569]; CCNK (IP) [PMID 16189514, 16713569]; DVL2 (IP) [PMID 16189514, 16713569]; CNNM3 (IP) [PMID 16189514, 16713569]; FXR2 (IP) [PMID 16189514, 16713569]; ZC3H10 (Y2H) [PMID 16189514, 17145710]; ATXN1 (IP) [PMID 16713569]; RHOXF2 (Y2H) [PMID 16189514]; ARHGAP9 (IP) [PMID 16189514, 16713569]; SF1 (IP) [PMID 16189514, 16713569]; OTX1 (IP) [PMID 16189514, 16713569]; EYA2 (IP) [PMID 16189514, 16713569]; GSE1 (Y2H) [PMID 16189514]; POM121 (IP) [PMID 16189514, 16713569]; RBM24 (IP) [PMID 16713569]; PHF1 (IP) [PMID 16189514, 16713569]; CDC42EP1 (IP) [PMID 16189514, 16713569]; DAZAP2 (IP) [PMID 16189514, 16713569]; HYPK (Y2H) [PMID 16189514]; ATN1 (IP) [PMID 16713569]; HOXA9 (IP) [PMID 16189514, 16713569]; RBFOX2 (IP) [PMID 16189514, 16713569]; HEYL (IP) [PMID 16189514, 16713569]; PITX1 (IP) [PMID 16189514, 16713569]; CCDC183 (Y2H) [PMID 16189514]
- Interacts with: PDLIM4 (IP) [PMID 16189514, 16713569]; EYA3 (IP) [PMID 16713569]; SMUG1 (IP) [PMID 16713569]; ELAVL3 (IP) [PMID 16713569]; SERF2 (IP) [PMID 16189514, 16713569]; NEU4 (IP) [PMID 16189514, 16713569]; SPMIP9 (Y2H) [PMID 16189514]; PCYOX1 (Y2H) [PMID 16189514]; HNRNPK (IP) [PMID 16713569]; TRIP13 (IP) [PMID 16189514, 16713569]; EWSR1 (IP) [PMID 16189514, 16713569]; GRAP2 (IP) [PMID 16189514, 16713569]; LRRC41 (IP) [PMID 16189514, 16713569]; ZNF581 (IP) [PMID 16189514, 16713569]; CDC23 (IP) [PMID 16189514, 16713569]; LZTS2 (IP) [PMID 16189514, 16713569]; FOXS1 (IP) [PMID 16189514, 16713569]; HOXB9 (IP) [PMID 16189514, 16713569]; DTX2 (IP) [PMID 16189514, 16713569]; QKI (IP) [PMID 16713569]; FASTK (IP) [PMID 16713569]; TOLLIP (IP) [PMID 16713569]; PIN1 (IP) [PMID 16189514, 16713569]; RBPMS (Y2H) [PMID 16189514]; RBPMS (Y2H) [PMID 16189514]
- Interacts with: RABL6 (IP) [PMID 16189514, 16713569]